MNXR157699: Galactolipid galactosyltransferase(18:1(9Z)/16:1(9Z))

Reaction: 1,2-Diacyl-sn-glycerol(18:1(9Z)/16:2(9Z,12Z)) (MNXM1091542) + Digalactosyldiacylglycerol (1-(9Z)-octadecenoyl,2-(9Z)-hexadecenoyl, 18:1(9Z)/16:1(9Z)) (MNXM146384) = 1,2-Diacyl-3-O-galactosyl-sn-glycerol(18:1(9Z)/16:2(9Z,12Z)) (MNXM1093374) + Monogalactosyldiacylglycerol (1-(9Z)-octadecenoyl,2-(9Z)-hexadecenoyl, 18:1(9Z)/16:1(9Z)) (MNXM147159)
Not balanced or not checked.
Compounds:
- 1,2-Diacyl-sn-glycerol(18:1(9Z)/16:2(9Z,12Z)) (MNXM1091542; biggM:12dgr1819Z162n4)
- Digalactosyldiacylglycerol (1-(9Z)-octadecenoyl,2-(9Z)-hexadecenoyl, 18:1(9Z)/16:1(9Z)) (MNXM146384; biggM:dgdg1819Z1619Z)
- 1,2-Diacyl-3-O-galactosyl-sn-glycerol(18:1(9Z)/16:2(9Z,12Z)) (MNXM1093374; biggM:mgdg1819Z162n4)
- Monogalactosyldiacylglycerol (1-(9Z)-octadecenoyl,2-(9Z)-hexadecenoyl, 18:1(9Z)/16:1(9Z)) (MNXM147159; biggM:mgdg1819Z1619Z)

The same reaction in each source database:
- BiGG GGGT_OLE_HDE_11_h (Galactolipid galactosyltransferase(18:1(9Z)/16:1(9Z))): Digalactosyldiacylglycerol (1-(9Z)-octadecenoyl,2-(9Z)-hexadecenoyl, 18:1(9Z)/16:1(9Z)) + 1,2-Diacyl-sn-glycerol(18:1(9Z)/16:2(9Z,12Z)) = Monogalactosyldiacylglycerol (1-(9Z)-octadecenoyl,2-(9Z)-hexadecenoyl, 18:1(9Z)/16:1(9Z)) + 1,2-Diacyl-3-O-galactosyl-sn-glycerol(18:1(9Z)/16:2(9Z,12Z))
